Participants:
- stromemycin aglycone [stromemycin aglycone(1−)]: CHEBI:231925; formula C32H37O7, charge -1; SMILES CCCC/C=C/C=C/Cc1cc(OC(=O)c2c(O)cc(O)cc2C/C=C/C=C/CCCC)cc(O)c1C(=O)[O-]
- UDP-alpha-D-glucose [UDP-α-D-glucose(2−)]: CHEBI:58885; formula C15H22N2O17P2, charge -2; SMILES O=c1ccn([C@@H]2O[C@H](COP(=O)([O-])OP(=O)([O-])O[C@H]3O[C@H](CO)[C@@H](O)[C@H](O)[C@H]3O)[C@@H](O)[C@H]2O)c(=O)[nH]1
- stromemycin [stromemycin(1−)]: CHEBI:231926; formula C38H47O12, charge -1; SMILES CCCC/C=C/C=C/Cc1cc(OC(=O)c2c(C/C=C/C=C/CCCC)cc(O)c(C3O[C@H](CO)[C@@H](O)[C@H](O)[C@H]3O)c2O)cc(O)c1C(=O)[O-]
- UDP [UDP(3−)]: CHEBI:58223; formula C9H11N2O12P2, charge -3; SMILES O=c1ccn([C@@H]2O[C@H](COP(=O)([O-])OP(=O)([O-])[O-])[C@@H](O)[C@H]2O)c(=O)[nH]1
- H(+) [hydron]: CHEBI:15378; formula H, charge 1; SMILES [H+]
Reaction SMILES (left to right): CCCC/C=C/C=C/CC1=C(C(=O)[O-])C(O)=CC(OC(=O)C2=C(C/C=C/C=C/CCCC)C=C(O)C=C2O)=C1.O=C1C=CN([C@@H]2O[C@H](COP(=O)([O-])OP(=O)([O-])O[C@H]3O[C@H](CO)[C@@H](O)[C@H](O)[C@H]3O)[C@@H](O)[C@H]2O)C(=O)N1>>CCCC/C=C/C=C/CC1=C(C(=O)[O-])C(O)=CC(OC(=O)C2=C(C/C=C/C=C/CCCC)C=C(O)C(C3O[C@H](CO)[C@@H](O)[C@H](O)[C@H]3O)=C2O)=C1.O=C1C=CN([C@@H]2O[C@H](COP(=O)([O-])OP(=O)([O-])[O-])[C@@H](O)[C@H]2O)C(=O)N1.[H+]
Status: approved, chemically balanced.

Enzymes curated in Swiss-Prot (3 proteins, 3 organisms):
- Aspergillus ustus: stmC, UDP-glycosyltransferase stmC (A0A0C1EH92; physiological direction left-to-right; experimental; PMID:38545685)
- Talaromyces amestolkiae: BHQ10_002206, UDP-glycosyltransferase (A0A364KRL8; physiological direction left-to-right; experimental; PMID:38545685)
- Talaromyces pinophilus (Penicillium pinophilum): TCE0_044f17114, UDP-glycosyltransferase (A0A478EC03; physiological direction left-to-right; experimental; PMID:38545685)

Literature: PMID:38545685

These participants make up RHEA:81995: stromemycin aglycone + UDP-alpha-D-glucose = stromemycin + UDP + H(+)
